Protein complexes predicted from mass spectrometry experiments, hu.MAP 3.0, confidence level 2 of 6 (1 is the highest)
Organism: Homo sapiens
Each line gives the genes, then the name.

NDUFB4, SLC2A1, NDUFA6, LRP10, ATAD1, CHCHD6, XPR1, KIDINS220 -> Complex 07029.1
YLPM1, HNRNPK, RBM6, RBM3, ZNF638, RBM12B, PPHLN1, DDX17, NCOA5, KLF13 -> Complex 07030.1
TRIM28, ZNF124, ZNF674, KRABD4, ZNF600, KRABD5 -> Complex 07031.1
VPS26C, CCDC22, RANBP1, TFDP1, TGIF1, CCDC93, ATAD3C, VPS35L, COMMD6, COMMD7, COMMD2, COMMD1, DENND10, COMMD5, COMMD4, COMMD8, COMMD9, COMMD3, VPS29, COMMD10 -> Complex 07032.1
RGS12, GNAI3, GNAO1, GNG4, GNG11, GNB1, SMPDL3B, GNB4, GNG12 -> Complex 07033.1
ETHE1, LAP3, ALDH5A1, FGL1, PHLDB1, TBC1D10A -> Complex 07034.1
PEX14, CDK20, FOXJ1, MTMR4 -> Complex 07035.1
MCCD1, PDSS2, FMC1 -> Complex 07036.1
ANO4, TMEM101 -> Complex 07037.1
F13A1, P0C0L5, ABCA12, PDLIM2, MBNL1, MBNL3 -> Complex 07038.1
IRF2BP2, IRF2BPL -> Complex 07039.1
VWA5A, PKNOX2 -> Complex 07040.1
TRAF7, RALYL -> Complex 07041.1
RTF1, DENND2D -> Complex 07042.1
ATE1, GAST, QKI, REG4 -> Complex 07043.1
SLC43A1, GJB2, ZACN, PLPPR3, EDEM1, SLC47A1 -> Complex 07044.1
RHOC, RAP1GDS1, RHOA, RAP2C -> Complex 07045.1
MAP2, PRKAR2A, PRKACA, PRKACG, PRKACB, AKAP5, PRKAR1B, PRKAR2B, PRKX, AKAP13, SPA17, PDE4DIP, AKAP14, AKAP1, CDK5RAP2, AKAP9, AKAP11 -> Complex 07046.1
CFAP184, CFAP263 -> Complex 07047.1
ACOX3, G6PD, FAM133A, IMPACT -> Complex 07048.1
PFAS, MAP3K6 -> Complex 07049.1
TRMT10B, THAP3, MRPS16 -> Complex 07050.1
ZNF621, TRIM39 -> Complex 07051.1
CRYZ, PCK2, IARS2 -> Complex 07052.1
GTPBP3, PIKFYVE -> Complex 07053.1
APOL1, KLK10, DYSF, APOC1, CFI, PADI2 -> Complex 07054.1
HNRNPH1, HNRNPF, HNRNPH2 -> Complex 07055.1
ZNF14, ZNF142, MAP3K1, ZNF485, ZNF420, PURG -> Complex 07056.1
OXLD1, HSPB9 -> Complex 07057.1
CREG1, ZBED1 -> Complex 07058.1
SGCB, TSPAN17, TM2D3 -> Complex 07059.1
PRR5, GIMAP1, KCTD12 -> Complex 07060.1
KLHL33, SAV1 -> Complex 07061.1
KANSL1, PHF20, KAT8, DUS2 -> Complex 07062.1
WDR86, PDCL2, ACTRT1, ACTRT3, PDCL3, TUBD1 -> Complex 07063.1
MATN2, APOC3, APCS, ITIH1, THBS4, ADSS1 -> Complex 07064.1
SETD1A, KDM6A, HCFC1, KMT2A, RBBP5, KMT2C, BOD1L1, BOD1, DPY30, CXXC1, ASH2L, SETD1B, HCFC2 -> Complex 07065.1
ZNF33B, TRIM28, ZNF124, ZNF674, KRABD4, KRABD5 -> Complex 07066.1
CAPN15, NBEAL1, PRICKLE1, MOV10L1, ANKIB1, KCNE3 -> Complex 07067.1
PPP1R7, SH2D4A -> Complex 07068.1
